Organism: Trichormus variabilis (strain ATCC 29413 / PCC 7937) (Anabaena variabilis)

Sub-pathway: lipid IV(A) from (3R)-3-hydroxytetradecanoyl-[acyl-carrier-protein] and UDP-N-acetyl-alpha-D-glucosamine
Step 2 of 6: UDP-3-O-acyl-N-acetylglucosamine deacetylase, gene lpxC (Ava_0095), UniProt Q3MH15, EC 3.5.1.108
  a UDP-3-O-[(3R)-3-hydroxyacyl]-N-acetyl-alpha-D-glucosamine + H2O = a UDP-3-O-[(3R)-3-hydroxyacyl]-alpha-D-glucosamine + acetate [RHEA:67816]
  Cofactors: Zn(2+)
  Function: Catalyzes the hydrolysis of UDP-3-O-myristoyl-N-acetylglucosamine to form UDP-3-O-myristoylglucosamine and acetate, the committed step in lipid A biosynthesis.
  Evidence for the pathway: by sequence model

Pathway: lipid IV(A) biosynthesis (glycolipid biosynthesis) in Trichormus variabilis (strain ATCC 29413 / PCC 7937) (Anabaena variabilis).
